Curated chemical-gene interactions, Comparative Toxicogenomics Database
Organism: Canis lupus familiaris

Interactions in context:
- the compound promotes the reaction [sodium arsenite results in increased expression of HSP70 protein] (PMID 31940135)

Compound: carvacrol (MeSH C073316)
